# FOXL2 (forkhead box L2)

Organism: Homo sapiens
Source: TRRUST v2
Content: regulatory links found by sentence-based text mining and checked by hand

Activated targets (1):
- SIRT1 (sirtuin 1): PMID 19010791

Repressed targets (4):
- CCND2 (cyclin D2): PMID 21862621
- STAR (steroidogenic acute regulatory protein): PMID 21862621
- CYP11A1 (cytochrome P450 family 11 subfamily A member 1): PMID 21862621
- CYP19A1 (cytochrome P450 family 19 subfamily A member 1): PMID 21862621
